Reactions with no subsystem in Rhodotorula toruloides (part 2 of 20)
Subsystem of rhto, a genome-scale metabolic model of Rhodotorula toruloides. It holds 2946 reactions and 324 genes.

173. CDP-diacylglycerol syntase (1-18:2, 2-18:1), mitochondrial membrane (t_0335)
   phosphatidate (1-18:2, 2-18:1) + CTP + H+ <=> CDP-diacylglycerol (1-18:2, 2-18:1, 3-18:1) + diphosphate  (mitochondrial membrane)
   Genes: RHTO_01718

174. CDP-diacylglycerol syntase (1-18:3, 2-18:1), mitochondrial membrane (t_0336)
   phosphatidate (1-18:3, 2-18:1) + CTP + H+ <=> CDP-diacylglycerol (1-18:3, 2-18:1, 3-18:1) + diphosphate  (mitochondrial membrane)
   Genes: RHTO_01718

175. CDP-diacylglycerol syntase (1-18:2, 2-18:2), mitochondrial membrane (t_0337)
   phosphatidate (1-18:2, 2-18:2) + CTP + H+ <=> CDP-diacylglycerol (1-18:2, 2-18:2, 3-18:1) + diphosphate  (mitochondrial membrane)
   Genes: RHTO_01718

176. CDP-diacylglycerol syntase (1-18:3, 2-18:2), mitochondrial membrane (t_0338)
   phosphatidate (1-18:3, 2-18:2) + CTP + H+ <=> CDP-diacylglycerol (1-18:3, 2-18:2, 3-18:1) + diphosphate  (mitochondrial membrane)
   Genes: RHTO_01718

177. CDP-diacylglycerol syntase (1-18:3, 2-18:3), mitochondrial membrane (t_0339)
   phosphatidate (1-18:3, 2-18:3) + CTP + H+ <=> CDP-diacylglycerol (1-18:3, 2-18:3, 3-18:1) + diphosphate  (mitochondrial membrane)
   Genes: RHTO_01718

178. CDP-diacylglycerol syntase (1-18:2, 2-18:2), mitochondrial membrane (t_0340)
   phosphatidate (1-18:2, 2-18:2) + CTP + H+ <=> CDP-diacylglycerol (1-18:2, 2-18:2, 3-18:2) + diphosphate  (mitochondrial membrane)
   Genes: RHTO_01718

179. CDP-diacylglycerol syntase (1-18:3, 2-18:2), mitochondrial membrane (t_0341)
   phosphatidate (1-18:3, 2-18:2) + CTP + H+ <=> CDP-diacylglycerol (1-18:3, 2-18:2, 3-18:2) + diphosphate  (mitochondrial membrane)
   Genes: RHTO_01718

180. CDP-diacylglycerol syntase (1-18:3, 2-18:3), mitochondrial membrane (t_0342)
   phosphatidate (1-18:3, 2-18:3) + CTP + H+ <=> CDP-diacylglycerol (1-18:3, 2-18:3, 3-18:2) + diphosphate  (mitochondrial membrane)
   Genes: RHTO_01718

181. CDP-diacylglycerol syntase (1-18:3, 2-18:3), mitochondrial membrane (t_0343)
   phosphatidate (1-18:3, 2-18:3) + CTP + H+ <=> CDP-diacylglycerol (1-18:3, 2-18:3, 3-18:3) + diphosphate  (mitochondrial membrane)
   Genes: RHTO_01718

182. CTP:phosphatidate cytidyltransferase (r_4251), EC 2.7.7.41
   CTP + phosphatidate <=> diphosphate + H+ + CDP-diacylglycerol  (mitochondrion)
   Genes: RHTO_06426
   Note: Included by getModelFromHomology

183. CTP/CMP antiport (r_1131)
   CMP [mitochondrion] + CTP [cytoplasm] + 2 H+ [cytoplasm] => CMP [cytoplasm] + CTP [mitochondrion] + 2 H+ [mitochondrion]
   Genes: RHTO_04787
   Note: Included by getModelFromHomology

184. cytidine transport (r_1132)
   cytidine [extracellular] + H+ [extracellular] => cytidine [cytoplasm] + H+ [cytoplasm]
   Genes: RHTO_06628
   Note: Included by getModelFromHomology

185. cytosine transport (r_1133)
   cytosine [extracellular] + H+ [extracellular] => cytosine [cytoplasm] + H+ [cytoplasm]
   Genes: RHTO_07997
   Note: Identified from homology to Yarrowia lipolytica

186. D-lactate transport (r_1136)
   (R)-lactate [extracellular] + H+ [extracellular] <=> (R)-lactate [cytoplasm] + H+ [cytoplasm]
   Genes: RHTO_06945
   Note: Identified from homology to Yarrowia lipolytica

187. D-lactate transport (r_1137)
   (R)-lactate [cytoplasm] + H+ [cytoplasm] => (R)-lactate [mitochondrion] + H+ [mitochondrion]
   Note: Modeling reaction required for intercellular transport, gene unknown

188. (R)-lactate hydro-lyase (r_4236), EC 4.2.1.130
   (R)-lactate + H+ <=> H2O + methylglyoxal  (cytoplasm)
   Genes: RHTO_04781
   Note: Included by getModelFromHomology

189. episterol transport (r_1146)
   episterol [extracellular] <=> episterol [cytoplasm]
   Genes: RHTO_00266 or RHTO_01810 or RHTO_02583 or RHTO_04782 or RHTO_07037
   Note: Identified from homology to Yarrowia lipolytica

190. episterol transport, cytoplasm-ER membrane (r_3549)
   episterol [cytoplasm] <=> episterol [endoplasmic reticulum membrane]
   Note: Modeling reaction required for intercellular transport, gene unknown

191. episterol transport, ER membrane-lipid particle (r_3717)
   episterol [endoplasmic reticulum membrane] <=> episterol [lipid particle]
   Note: Modeling reaction required for intercellular transport, gene unknown

192. ergosterol transport (r_1147)
   ergosterol [extracellular] <=> ergosterol [cytoplasm]
   Genes: RHTO_00266 or RHTO_01810 or RHTO_02583 or RHTO_04782 or RHTO_07037
   Note: Identified from homology to Yarrowia lipolytica

193. UDP-glucose:ergosterol glucosyltransferase (r_1068), EC 2.4.1.173
   ergosterol + UDP-D-glucose => ergosterol 3-beta-D-glucoside + H+ + UDP  (cytoplasm)
   Genes: RHTO_07138
   Note: Included by getModelFromHomology

194. ergosterol transport (r_1758)
   ergosterol [endoplasmic reticulum] <=> ergosterol [cytoplasm]
   Note: Modeling reaction required for intercellular transport, gene unknown

195. ergosterol transport (r_1759)
   ergosterol [cytoplasm] <=> ergosterol [lipid particle]
   Note: Modeling reaction required for intercellular transport, gene unknown

196. ergosterol transport (r_1760)
   ergosterol [cytoplasm] <=> ergosterol [cell envelope]
   Note: Modeling reaction required for intercellular transport, gene unknown

197. ergosterol transport, cytoplasm-ER membrane (r_3552)
   ergosterol [cytoplasm] <=> ergosterol [endoplasmic reticulum membrane]
   Note: Modeling reaction required for intercellular transport, gene unknown

198. ergosterol transport, ER-ER membrane (r_3939)
   ergosterol [endoplasmic reticulum] <=> ergosterol [endoplasmic reticulum membrane]
   Note: Modeling reaction required for intercellular transport, gene unknown

199. lipid backbone pseudoreaction (r_4063)
   0.00184546 1-monoglyceride backbone [lipid particle] + 0.00265585 1-phosphatidyl-1D-myo-inositol backbone [cytoplasm] + 0.0200199 ergosterol [cytoplasm] + 0.0524592 fatty acid backbone [cytoplasm] + 0.00414832 phosphatidylcholine backbone [cytoplasm] + 0.00320453 phosphatidylethanolamine backbone [cytoplasm] + 0.0362119 triglyceride backbone [cytoplasm] + 0.0105136 phosphatidyl-L-serine backbone [endoplasmic reticulum membrane] + 0.0123293 diglyceride backbone [cytoplasm] + 0.000482881 cardiolipin backbone [mitochondrial membrane] => lipid backbone [cytoplasm]
   Note: Modeling reaction

200. lipid pseudoreaction - merge (r_2108)
   lipid backbone + lipid chain => lipid  (cytoplasm)
   Note: Modeling reaction

201. ethanolamine transport (r_1149)
   ethanolamine [extracellular] <=> ethanolamine [cytoplasm]
   Note: Modeling reaction required for intercellular transport, gene unknown

202. fadH2 transport (r_1151)
   FADH2 [mitochondrion] => FADH2 [cytoplasm]
   Genes: RHTO_03510
   Note: Included by getModelFromHomology

203. fecosterol transport (r_1161)
   fecosterol [extracellular] <=> fecosterol [cytoplasm]
   Genes: RHTO_00266 or RHTO_01810 or RHTO_02583 or RHTO_04782 or RHTO_07037
   Note: Identified from homology to Yarrowia lipolytica

204. fecosterol transport, cytoplasm-ER membrane (r_3550)
   fecosterol [cytoplasm] <=> fecosterol [endoplasmic reticulum membrane]
   Note: Modeling reaction required for intercellular transport, gene unknown

205. fecosterol transport, ER membrane-lipid particle (r_3718)
   fecosterol [endoplasmic reticulum membrane] <=> fecosterol [lipid particle]
   Note: Modeling reaction required for intercellular transport, gene unknown

206. glutathione transport (r_1167)
   glutathione [extracellular] => glutathione [cytoplasm]
   Genes: RHTO_06523
   Note: Included by getModelFromHomology

207. reduced glutathione via ABC system (r_0964)
   ATP [cytoplasm] + glutathione [cytoplasm] + H2O [cytoplasm] => ADP [cytoplasm] + glutathione [vacuole] + H+ [cytoplasm] + phosphate [cytoplasm]
   Genes: RHTO_06288
   Note: Included by getModelFromHomology

208. glutathione transport (r_1168)
   glutathione [cytoplasm] <=> glutathione [vacuole]
   Genes: RHTO_06288
   Note: Included by getModelFromHomology

209. Glutathione-specific gamma-glutamylcyclotransferase (Gamma-GCG) (EC 4.3.2.-) (r_4188)
   glutathione => L-cysteinylglycine + 5-oxo-L-proline  (cytoplasm)
   Genes: RHTO_01306
   Note: Included by getModelFromHomology

210. 5-oxo-L-proline amidohydrolase (ATP-hydrolysing) (r_4205), EC 3.5.2.9
   ATP + 2 H2O + 5-oxo-L-proline => ADP + H+ + L-glutamate + phosphate  (cytoplasm)
   Genes: RHTO_02952 or RHTO_04009 or RHTO_04010 or RHTO_05313
   Note: Included by getModelFromHomology

211. Glutathione S-transferase 1 (EC 2.5.1.18) (GST-I) (r_4200)
   glutathione + RX <=> HX + R-S-glutathione  (cytoplasm)
   Genes: RHTO_00710
   Note: Included by getModelFromHomology

212. glutathione:dehydroascorbate oxidoreductase (r_4208), EC 1.8.5.1, 2.5.1.18
   2 glutathione + dehydroascorbate <=> glutathione disulfide + ascorbate  (cytoplasm)
   Genes: RHTO_00710
   Note: Included by getModelFromHomology

213. glycero-3-phospho-1-inositol transport (r_1169)
   1-(sn-glycero-3-phospho)-1D-myo-inositol [extracellular] <=> 1-(sn-glycero-3-phospho)-1D-myo-inositol [cytoplasm]
   Genes: RHTO_03814
   Note: Included by getModelFromHomology

214. 1-(sn-glycero-3-phospho)-1D-myo-inositol transport, cell envelope-cytoplasm (r_3607)
   1-(sn-glycero-3-phospho)-1D-myo-inositol [cell envelope] <=> 1-(sn-glycero-3-phospho)-1D-myo-inositol [cytoplasm]
   Note: Modeling reaction required for intercellular transport, gene unknown

215. glycero-3-phosphocholine transport (r_1170)
   sn-glycero-3-phosphocholine [extracellular] <=> sn-glycero-3-phosphocholine [cytoplasm]
   Genes: RHTO_03814
   Note: Included by getModelFromHomology

216. sn-glycero-3-phosphocholine transport, ER membrane-cytoplasm (r_3570)
   sn-glycero-3-phosphocholine [endoplasmic reticulum membrane] <=> sn-glycero-3-phosphocholine [cytoplasm]
   Note: Modeling reaction required for intercellular transport, gene unknown

217. sn-glycero-3-phosphocholine transport, cell envelope-cytoplasm (r_3606)
   sn-glycero-3-phosphocholine [cell envelope] <=> sn-glycero-3-phosphocholine [cytoplasm]
   Note: Modeling reaction required for intercellular transport, gene unknown

218. glycogen vacuolar 'transport' via autophagy (r_1174)
   glycogen [cytoplasm] => glycogen [vacuole]
   Note: Modeling reaction required for intercellular transport, gene unknown

219. GTP/GDP translocase (r_1175)
   GDP [mitochondrion] + GTP [cytoplasm] + H+ [cytoplasm] => GDP [cytoplasm] + GTP [mitochondrion] + H+ [mitochondrion]
   Genes: RHTO_06703
   Note: Included by getModelFromHomology

220. guanine transport (r_1176)
   guanine [extracellular] + H+ [extracellular] <=> guanine [cytoplasm] + H+ [cytoplasm]
   Genes: RHTO_07997
   Note: Identified from homology to Yarrowia lipolytica

221. guanine transport (r_1819)
   guanine [cytoplasm] <=> guanine [mitochondrion]
   Note: Modeling reaction required for intercellular transport, gene unknown

222. inositol transport (r_1177)
   H+ [extracellular] + myo-inositol [extracellular] => H+ [cytoplasm] + myo-inositol [cytoplasm]
   Genes: RHTO_00262 or RHTO_00839
   Note: Included by getModelFromHomology

223. myo-inositol transport, cytoplasm-ER membrane (r_3546)
   myo-inositol [cytoplasm] <=> myo-inositol [endoplasmic reticulum membrane]
   Note: Modeling reaction required for intercellular transport, gene unknown

224. PI synthase (1-18:2, 2-18:1), ER membrane (t_0353)
   CDP-diacylglycerol (1-18:2, 2-18:1) + myo-inositol => 1-phosphatidyl-1D-myo-inositol(1-18:2, 2-18:1) + H+ + CMP  (endoplasmic reticulum membrane)
   Genes: RHTO_02741

225. PI synthase (1-18:3, 2-18:1), ER membrane (t_0354)
   CDP-diacylglycerol (1-18:3, 2-18:1) + myo-inositol => 1-phosphatidyl-1D-myo-inositol(1-18:3, 2-18:1) + H+ + CMP  (endoplasmic reticulum membrane)
   Genes: RHTO_02741

226. PI synthase (1-16:0, 2-18:2), ER membrane (t_0355)
   CDP-diacylglycerol (1-16:0, 2-18:2) + myo-inositol => 1-phosphatidyl-1D-myo-inositol(1-16:0, 2-18:2) + H+ + CMP  (endoplasmic reticulum membrane)
   Genes: RHTO_02741

227. PI synthase (1-18:0, 2-18:2), ER membrane (t_0356)
   CDP-diacylglycerol (1-18:0, 2-18:2) + myo-inositol => 1-phosphatidyl-1D-myo-inositol(1-18:0, 2-18:2) + H+ + CMP  (endoplasmic reticulum membrane)
   Genes: RHTO_02741

228. PI synthase (1-18:2, 2-18:2), ER membrane (t_0357)
   CDP-diacylglycerol (1-18:2, 2-18:2) + myo-inositol => 1-phosphatidyl-1D-myo-inositol(1-18:2, 2-18:2) + H+ + CMP  (endoplasmic reticulum membrane)
   Genes: RHTO_02741

229. PI synthase (1-18:3, 2-18:2), ER membrane (t_0358)
   CDP-diacylglycerol (1-18:3, 2-18:2) + myo-inositol => 1-phosphatidyl-1D-myo-inositol(1-18:3, 2-18:2) + H+ + CMP  (endoplasmic reticulum membrane)
   Genes: RHTO_02741

230. PI synthase (1-16:0, 2-18:3), ER membrane (t_0359)
   CDP-diacylglycerol (1-16:0, 2-18:3) + myo-inositol => 1-phosphatidyl-1D-myo-inositol(1-16:0, 2-18:3) + H+ + CMP  (endoplasmic reticulum membrane)
   Genes: RHTO_02741

231. PI synthase (1-18:0, 2-18:3), ER membrane (t_0360)
   CDP-diacylglycerol (1-18:0, 2-18:3) + myo-inositol => 1-phosphatidyl-1D-myo-inositol(1-18:0, 2-18:3) + H+ + CMP  (endoplasmic reticulum membrane)
   Genes: RHTO_02741

232. PI synthase (1-18:3, 2-18:3), ER membrane (t_0361)
   CDP-diacylglycerol (1-18:3, 2-18:3) + myo-inositol => 1-phosphatidyl-1D-myo-inositol(1-18:3, 2-18:3) + H+ + CMP  (endoplasmic reticulum membrane)
   Genes: RHTO_02741

233. iron (II) transport (r_1178)
   iron(2+) [extracellular] => iron(2+) [cytoplasm]
   Genes: RHTO_01378
   Note: Included by getModelFromHomology

234. iron (II) transport (r_1179)
   iron(2+) [cytoplasm] => iron(2+) [mitochondrion]
   Note: Modeling reaction required for intercellular transport, gene unknown

235. Fe(II):NADP+ oxidoreductase (r_4275), EC 1.16.1.7
   NADPH [cytoplasm] + 2 iron(3+) [extracellular] <=> H+ [cytoplasm] + 2 iron(2+) [cytoplasm] + NADP(+) [cytoplasm]
   Genes: RHTO_00765 or RHTO_06556
   Note: Included by getModelFromHomology

236. Fe(II):NADP+ oxidoreductase (r_4276), EC 1.16.1.7
   NADPH [cytoplasm] + 2 iron(3+) [vacuole] <=> H+ [cytoplasm] + 2 iron(2+) [cytoplasm] + NADP(+) [cytoplasm]
   Genes: RHTO_00765
   Note: Included by getModelFromHomology

237. D-arabinose 1-dehydrogenase (NADP) (r_0321), EC 1.1.1.117
   D-arabinose + NADP(+) => D-arabinono-1,4-lactone + H+ + NADPH  (cytoplasm)
   Genes: RHTO_00641 or RHTO_03963 or RHTO_06555
   Note: Included by getModelFromHomology

238. D-arabinono-1,4-lactone oxidase (r_0319), EC 1.1.3.37
   D-arabinono-1,4-lactone + oxygen <=> dehydro-D-arabinono-1,4-lactone + hydrogen peroxide  (cytoplasm)
   Genes: RHTO_01742
   Note: Included by getModelFromHomology

239. NADP(+) transport (r_1963)
   NADP(+) [cytoplasm] <=> NADP(+) [endoplasmic reticulum]
   Note: Modeling reaction required for intercellular transport, gene unknown

240. NADP(+) transport, cytoplasm-ER membrane (r_3530)
   NADP(+) [cytoplasm] <=> NADP(+) [endoplasmic reticulum membrane]
   Note: Modeling reaction required for intercellular transport, gene unknown

241. NADP(+) transport, cytoplasm-lipid particle (r_3584)
   NADP(+) [cytoplasm] <=> NADP(+) [lipid particle]
   Note: Modeling reaction required for intercellular transport, gene unknown

242. NADPH2:quinone oxidoreductase (r_4158), EC 1.6.5.5
   H+ + NADPH + 2 quinone <=> NADP(+) + 2 1,4-benzosemiquinone  (cytoplasm)
   Genes: RHTO_01826
   Note: Included by getModelFromHomology

243. Benzil reductase ((S)-benzoin forming) IRC24 (EC 1.1.1.320) (Increased recombination centers protein 24) (r_4198)
   NADP(+) + (S)-benzoin <=> H+ + NADPH + benzil  (cytoplasm)
   Genes: RHTO_00459 or RHTO_01230
   Note: Included by getModelFromHomology

244. Pyridoxine:NADP+ 4-oxidoreductase (r_4330), EC 1.1.1.65
   NADP(+) + pyridoxine <=> H+ + NADPH + pyridoxal  (cytoplasm)
   Genes: RHTO_00556
   Note: Included by getModelFromHomology

245. pyridoxal kinase (r_2025)
   ATP + pyridoxal => ADP + H+ + pyridoxal 5'-phosphate  (cytoplasm)
   Genes: RHTO_07984
   Note: Included by getModelFromHomology

246. isoamyl acetate transport (r_1180)
   isoamyl acetate [cytoplasm] => isoamyl acetate [extracellular]
   Note: Modeling reaction required for intercellular transport, gene unknown

247. isobutyl acetate transport (r_1181)
   isobutyl acetate [cytoplasm] => isobutyl acetate [extracellular]
   Note: Modeling reaction required for intercellular transport, gene unknown

248. isopentenyl diphosphate transport (r_1182)
   isopentenyl diphosphate [cytoplasm] <=> isopentenyl diphosphate [mitochondrion]
   Note: Modeling reaction required for intercellular transport, gene unknown

249. L-alanine transport (r_1183)
   H+ [extracellular] + L-alanine [extracellular] <=> H+ [cytoplasm] + L-alanine [cytoplasm]
   Genes: RHTO_00393 or RHTO_00398 or RHTO_01079 or RHTO_01344 or RHTO_01346 or RHTO_02350 or RHTO_03793 or RHTO_07341 or RHTO_07825 or RHTO_07915
   Note: Included by getModelFromHomology

250. L-arganine transport (r_1184)
   H+ [extracellular] + L-arginine [extracellular] <=> H+ [cytoplasm] + L-arginine [cytoplasm]
   Genes: RHTO_00393 or RHTO_00398 or RHTO_01079 or RHTO_01344 or RHTO_01346 or RHTO_02350 or RHTO_03793 or RHTO_07341 or RHTO_07825 or RHTO_07913 or RHTO_07915
   Note: Included by getModelFromHomology

251. L-arganine transport (r_1185)
   H+ [vacuole] + L-arginine [cytoplasm] => H+ [cytoplasm] + L-arginine [vacuole]
   Genes: RHTO_02539
   Note: Included by getModelFromHomology

252. Probable vacuolar amino acid transporter YPQ3 (PQ-loop repeat-containing protein 3) (Protein RTC2) (Restriction of telomere capping protein 2) (r_4161)
   L-arginine [vacuole] <=> L-arginine [cytoplasm]
   Genes: RHTO_02539
   Note: Included by getModelFromHomology

253. arginine transport (r_1657)
   H+ [cytoplasm] + L-arginine [cytoplasm] => H+ [mitochondrion] + L-arginine [mitochondrion]
   Note: Modeling reaction required for intercellular transport, gene unknown

254. L-asparagine transport (r_1186)
   H+ [extracellular] + L-asparagine [extracellular] <=> H+ [cytoplasm] + L-asparagine [cytoplasm]
   Genes: RHTO_00393 or RHTO_00398 or RHTO_01079 or RHTO_01344 or RHTO_01346 or RHTO_02350 or RHTO_07341 or RHTO_07825 or RHTO_07915
   Note: Included by getModelFromHomology

255. L-asparagine transport (r_1187)
   H+ [vacuole] + L-asparagine [cytoplasm] => H+ [cytoplasm] + L-asparagine [vacuole]
   Genes: RHTO_05155
   Note: Identified from homology to Yarrowia lipolytica

256. asparagine transport (r_1658)
   L-asparagine [cytoplasm] => L-asparagine [mitochondrion]
   Note: Modeling reaction required for intercellular transport, gene unknown

257. L-aspartate transport (r_1189)
   H+ [vacuole] + L-aspartate [vacuole] => H+ [cytoplasm] + L-aspartate [cytoplasm]
   Genes: RHTO_02128
   Note: Included by getModelFromHomology

258. L-carnitine transport (r_1191)
   (R)-carnitine [extracellular] <=> (R)-carnitine [cytoplasm]
   Genes: RHTO_03793
   Note: Included by getModelFromHomology

259. carnitine transport (r_1673)
   (R)-carnitine [cytoplasm] => (R)-carnitine [peroxisome]
   Note: Modeling reaction required for intercellular transport, gene unknown

260. carnitine-acetylcarnitine carrier (r_1674)
   (R)-carnitine [cytoplasm] + O-acetylcarnitine [peroxisome] => (R)-carnitine [peroxisome] + O-acetylcarnitine [cytoplasm]
   Note: Modeling reaction required for intercellular transport, gene unknown

261. carnithine-acetylcarnithine carrier (r_1120)
   (R)-carnitine [mitochondrion] + O-acetylcarnitine [cytoplasm] => (R)-carnitine [cytoplasm] + O-acetylcarnitine [mitochondrion]
   Genes: RHTO_01354
   Note: Included by getModelFromHomology

262. cytoplasmatic carnitine acyltransferase (C16:0) (t_0076)
   (R)-carnitine + palmitoyl-CoA => O-palmitoylcarnitine + CoA  (cytoplasm)
   Genes: RHTO_01903

263. fatty acylcarnitine transport (C16:0) (t_0077)
   O-palmitoylcarnitine [cytoplasm] + (R)-carnitine [mitochondrion] <=> O-palmitoylcarnitine [mitochondrion] + (R)-carnitine [cytoplasm]
   Genes: RHTO_01354

264. mitochondrial carnitine acyltransferase (C16:0) (t_0078)
   O-palmitoylcarnitine + CoA => palmitoyl-CoA + (R)-carnitine  (mitochondrion)
   Genes: RHTO_01064 and RHTO_01341 and RHTO_00095

265. L-carnitine transport (r_1882)
   (R)-carnitine [mitochondrion] => (R)-carnitine [cytoplasm]
   Note: Modeling reaction required for intercellular transport, gene unknown

266. cytoplasmatic carnitine acyltransferase (C20:0) (t_0079)
   (R)-carnitine + icosanoyl-CoA => O-icosanoylcarnitine + CoA  (cytoplasm)
   Genes: RHTO_01903

267. fatty acylcarnitine transport (C20:0) (t_0080)
   O-icosanoylcarnitine [cytoplasm] + (R)-carnitine [mitochondrion] <=> O-icosanoylcarnitine [mitochondrion] + (R)-carnitine [cytoplasm]
   Genes: RHTO_01354

268. mitochondrial carnitine acyltransferase (C20:0) (t_0081)
   O-icosanoylcarnitine + CoA => icosanoyl-CoA + (R)-carnitine  (mitochondrion)
   Genes: RHTO_01064 and RHTO_01341 and RHTO_00095

269. fatty acylcarnitine transport (C22:0) (t_0083)
   O-docosanoylcarnitine [cytoplasm] + (R)-carnitine [mitochondrion] <=> O-docosanoylcarnitine [mitochondrion] + (R)-carnitine [cytoplasm]
   Genes: RHTO_01354

270. mitochondrial carnitine acyltransferase (C22:0) (t_0084)
   O-docosanoylcarnitine + CoA => docosanoyl-CoA + (R)-carnitine  (mitochondrion)
   Genes: RHTO_01064 and RHTO_01341 and RHTO_00095

271. fatty acylcarnitine transport (C24:0) (t_0086)
   O-tetracosanoylcarnitine [cytoplasm] + (R)-carnitine [mitochondrion] <=> O-tetracosanoylcarnitine [mitochondrion] + (R)-carnitine [cytoplasm]
   Genes: RHTO_01354

272. mitochondrial carnitine acyltransferase (C24:0) (t_0087)
   O-tetracosanoylcarnitine + CoA => tetracosanoyl-CoA + (R)-carnitine  (mitochondrion)
   Genes: RHTO_01064 and RHTO_01341 and RHTO_00095

273. fatty acylcarnitine transport (C26:0) (t_0089)
   O-hexacosanoylcarnitine [cytoplasm] + (R)-carnitine [mitochondrion] <=> O-hexacosanoylcarnitine [mitochondrion] + (R)-carnitine [cytoplasm]
   Genes: RHTO_01354

274. mitochondrial carnitine acyltransferase (C26:0) (t_0090)
   O-hexacosanoylcarnitine + CoA => hexacosanoyl-CoA + (R)-carnitine  (mitochondrion)
   Genes: RHTO_01064 and RHTO_01341 and RHTO_00095

275. fatty acylcarnitine transport (C18:1) (t_0092)
   O-oleoylcarnitine [cytoplasm] + (R)-carnitine [mitochondrion] <=> O-oleoylcarnitine [mitochondrion] + (R)-carnitine [cytoplasm]
   Genes: RHTO_01354

276. mitochondrial carnitine acyltransferase (C18:1) (t_0093)
   O-oleoylcarnitine + CoA => oleoyl-CoA + (R)-carnitine  (mitochondrion)
   Genes: RHTO_01064 and RHTO_01341 and RHTO_00095

277. fatty acylcarnitine transport (C16:1) (t_0095)
   O-palmitoleoylcarnitine [cytoplasm] + (R)-carnitine [mitochondrion] <=> O-palmitoleoylcarnitine [mitochondrion] + (R)-carnitine [cytoplasm]
   Genes: RHTO_01354

278. mitochondrial carnitine acyltransferase (C16:1) (t_0096)
   O-palmitoleoylcarnitine + CoA => palmitoleoyl-CoA(4-) + (R)-carnitine  (mitochondrion)
   Genes: RHTO_01064 and RHTO_01341 and RHTO_00095

279. fatty acylcarnitine transport (C18:0) (t_0098)
   O-stearoylcarnitine [cytoplasm] + (R)-carnitine [mitochondrion] <=> O-stearoylcarnitine [mitochondrion] + (R)-carnitine [cytoplasm]
   Genes: RHTO_01354

280. mitochondrial carnitine acyltransferase (C18:0) (t_0099)
   O-stearoylcarnitine + CoA => stearoyl-CoA + (R)-carnitine  (mitochondrion)
   Genes: RHTO_01064 and RHTO_01341 and RHTO_00095

281. fatty acylcarnitine transport (C12:0) (t_0101)
   O-lauroylcarnitine [cytoplasm] + (R)-carnitine [mitochondrion] <=> O-lauroylcarnitine [mitochondrion] + (R)-carnitine [cytoplasm]
   Genes: RHTO_01354

282. mitochondrial carnitine acyltransferase (C12:0) (t_0102)
   O-lauroylcarnitine + CoA => lauroyl-CoA + (R)-carnitine  (mitochondrion)
   Genes: RHTO_01064 and RHTO_01341 and RHTO_00095

283. fatty acylcarnitine transport (C14:0) (t_0104)
   O-myristoylcarnitine [cytoplasm] + (R)-carnitine [mitochondrion] <=> O-myristoylcarnitine [mitochondrion] + (R)-carnitine [cytoplasm]
   Genes: RHTO_01354

284. mitochondrial carnitine acyltransferase (C14:0) (t_0105)
   O-myristoylcarnitine + CoA => myristoyl-CoA + (R)-carnitine  (mitochondrion)
   Genes: RHTO_01064 and RHTO_01341 and RHTO_00095

285. cytoplasmatic carnitine acyltransferase (C22:0) (t_0082)
   (R)-carnitine + docosanoyl-CoA => O-docosanoylcarnitine + CoA  (cytoplasm)
   Genes: RHTO_01903

286. cytoplasmatic carnitine acyltransferase (C24:0) (t_0085)
   (R)-carnitine + tetracosanoyl-CoA => O-tetracosanoylcarnitine + CoA  (cytoplasm)
   Genes: RHTO_01903

287. cytoplasmatic carnitine acyltransferase (C26:0) (t_0088)
   (R)-carnitine + hexacosanoyl-CoA => O-hexacosanoylcarnitine + CoA  (cytoplasm)
   Genes: RHTO_01903

288. cytoplasmatic carnitine acyltransferase (C18:1) (t_0091)
   (R)-carnitine + oleoyl-CoA => O-oleoylcarnitine + CoA  (cytoplasm)
   Genes: RHTO_01903

289. cytoplasmatic carnitine acyltransferase (C16:1) (t_0094)
   (R)-carnitine + palmitoleoyl-CoA(4-) => O-palmitoleoylcarnitine + CoA  (cytoplasm)
   Genes: RHTO_01903

290. cytoplasmatic carnitine acyltransferase (C18:0) (t_0097)
   (R)-carnitine + stearoyl-CoA => O-stearoylcarnitine + CoA  (cytoplasm)
   Genes: RHTO_01903

291. cytoplasmatic carnitine acyltransferase (C12:0) (t_0100)
   (R)-carnitine + lauroyl-CoA => O-lauroylcarnitine + CoA  (cytoplasm)
   Genes: RHTO_01903

292. cytoplasmatic carnitine acyltransferase (C14:0) (t_0103)
   (R)-carnitine + myristoyl-CoA => O-myristoylcarnitine + CoA  (cytoplasm)
   Genes: RHTO_01903

293. O-acetylcarnintine transport into mitochondria (r_1976)
   O-acetylcarnitine [cytoplasm] => O-acetylcarnitine [mitochondrion]
   Note: Modeling reaction required for intercellular transport, gene unknown

294. L-cystine transport (r_1193)
   H+ [vacuole] + L-cystine [vacuole] => H+ [cytoplasm] + L-cystine [cytoplasm]
   Genes: RHTO_02462
   Note: Included by getModelFromHomology

295. L-glutamate transport (r_1195)
   H+ [vacuole] + L-glutamate [vacuole] => H+ [cytoplasm] + L-glutamate [cytoplasm]
   Genes: RHTO_02128
   Note: Included by getModelFromHomology

296. L-glutamine transport (r_1199)
   H+ [extracellular] + L-glutamine [extracellular] <=> H+ [cytoplasm] + L-glutamine [cytoplasm]
   Genes: RHTO_00393 or RHTO_00398 or RHTO_01079 or RHTO_01344 or RHTO_01346 or RHTO_02350 or RHTO_07341 or RHTO_07825 or RHTO_07915
   Note: Included by getModelFromHomology

297. glutaminase (r_0475)
   H2O + L-glutamine => ammonium + L-glutamate  (cytoplasm)
   Genes: RHTO_04320
   Note: Included by getModelFromHomology

298. L-glutamine transport (r_1197)
   H+ [vacuole] + L-glutamine [cytoplasm] => H+ [cytoplasm] + L-glutamine [vacuole]
   Genes: RHTO_05155
   Note: Identified from homology to Yarrowia lipolytica

299. L-glutamine transport (r_1892)
   L-glutamine [cytoplasm] <=> L-glutamine [nucleus]
   Note: Modeling reaction required for intercellular transport, gene unknown

300. L-histidine transport (r_1201)
   H+ [extracellular] + L-histidine [extracellular] <=> H+ [cytoplasm] + L-histidine [cytoplasm]
   Genes: RHTO_00393 or RHTO_00398 or RHTO_01079 or RHTO_01344 or RHTO_01346 or RHTO_02350 or RHTO_07341 or RHTO_07825 or RHTO_07915
   Note: Included by getModelFromHomology

301. hnRNP arginine N-methyltransferase (r_0541), EC 2.1.1.-
   L-histidine + S-adenosyl-L-methionine => H+ + N(pros)-methyl-L-histidine + S-adenosyl-L-homocysteine  (cytoplasm)
   Genes: RHTO_05715 or RHTO_07869
   Note: Included by getModelFromHomology

302. L-histidine transport, vacuolar (r_1200)
   H+ [vacuole] + L-histidine [cytoplasm] => H+ [cytoplasm] + L-histidine [vacuole]
   Genes: RHTO_02539 or RHTO_07727
   Note: Included by getModelFromHomology

303. Probable vacuolar amino acid transporter YPQ3 (PQ-loop repeat-containing protein 3) (Protein RTC2) (Restriction of telomere capping protein 2) (r_4162)
   L-histidine [vacuole] <=> L-histidine [cytoplasm]
   Genes: RHTO_02539
   Note: Included by getModelFromHomology

304. L-histidine transport, mitochondrial (r_1837)
   L-histidine [cytoplasm] => L-histidine [mitochondrion]
   Note: Modeling reaction required for intercellular transport, gene unknown

305. L-isoleucine transport (r_1205)
   H+ [extracellular] + L-isoleucine [extracellular] <=> H+ [cytoplasm] + L-isoleucine [cytoplasm]
   Genes: RHTO_00393 or RHTO_00398 or RHTO_01079 or RHTO_01344 or RHTO_01346 or RHTO_02350 or RHTO_07341 or RHTO_07825 or RHTO_07915
   Note: Included by getModelFromHomology

306. L-isoleucine transport (r_1203)
   H+ [vacuole] + L-isoleucine [cytoplasm] => H+ [cytoplasm] + L-isoleucine [vacuole]
   Genes: RHTO_05155
   Note: Identified from homology to Yarrowia lipolytica

307. L-lactate transport (r_1207)
   (S)-lactate [extracellular] + H+ [extracellular] => (S)-lactate [cytoplasm] + H+ [cytoplasm]
   Genes: RHTO_06945
   Note: Identified from homology to Yarrowia lipolytica

308. L-leucine transport (r_1211)
   H+ [extracellular] + L-leucine [extracellular] <=> H+ [cytoplasm] + L-leucine [cytoplasm]
   Genes: RHTO_00393 or RHTO_00398 or RHTO_01079 or RHTO_01344 or RHTO_01346 or RHTO_02350 or RHTO_07341 or RHTO_07825 or RHTO_07915
   Note: Included by getModelFromHomology

309. L-leucine transport, vacuoluar (r_1209)
   H+ [vacuole] + L-leucine [cytoplasm] => H+ [cytoplasm] + L-leucine [vacuole]
   Genes: RHTO_05155
   Note: Identified from homology to Yarrowia lipolytica

310. Vacuolar aminopeptidase 1 (EC 3.4.11.22) (Aminopeptidase yscI) (Leucine aminopeptidase IV) (LAPIV) (Lysosomal aminopeptidase III) (Polypeptidase) (Vacuolar aminopeptidase I) (r_4204)
   H2O + Ala-Leu <=> L-leucine + L-alanine  (vacuole)
   Genes: RHTO_05571
   Note: Included by getModelFromHomology

311. Methionine aminopeptidase 2 (MAP 2) (MetAP 2) (EC 3.4.11.18) (Peptidase M) (r_4156)
   H2O + Met-Ala <=> L-methionine + L-alanine  (vacuole)
   Genes: RHTO_00470 or RHTO_03226 or RHTO_03227
   Note: Included by getModelFromHomology

312. Vacuolar aminopeptidase 1 (EC 3.4.11.22) (Aminopeptidase yscI) (Leucine aminopeptidase IV) (LAPIV) (Lysosomal aminopeptidase III) (Polypeptidase) (Vacuolar aminopeptidase I) (r_4203)
   H2O + Ala-Gly <=> L-alanine + L-glycine  (vacuole)
   Genes: RHTO_05571
   Note: Included by getModelFromHomology

313. L-lysine transport (r_1213)
   H+ [extracellular] + L-lysine [extracellular] <=> H+ [cytoplasm] + L-lysine [cytoplasm]
   Genes: RHTO_00393 or RHTO_00398 or RHTO_00931 or RHTO_01079 or RHTO_01344 or RHTO_01346 or RHTO_02350 or RHTO_07341 or RHTO_07825 or RHTO_07913 or RHTO_07915
   Note: Included by getModelFromHomology

314. L-lysine transport (r_1212)
   H+ [vacuole] + L-lysine [cytoplasm] => H+ [cytoplasm] + L-lysine [vacuole]
   Genes: RHTO_02539 or RHTO_07727
   Note: Included by getModelFromHomology

315. Probable vacuolar amino acid transporter YPQ3 (PQ-loop repeat-containing protein 3) (Protein RTC2) (Restriction of telomere capping protein 2) (r_4163)
   L-lysine [vacuole] <=> L-lysine [cytoplasm]
   Genes: RHTO_02539
   Note: Included by getModelFromHomology

316. lysine transport (r_1919)
   L-lysine [cytoplasm] => L-lysine [mitochondrion]
   Note: Modeling reaction required for intercellular transport, gene unknown

317. L-phenylalanine transport (r_1215)
   H+ [extracellular] + L-phenylalanine [extracellular] <=> H+ [cytoplasm] + L-phenylalanine [cytoplasm]
   Genes: RHTO_00393 or RHTO_00398 or RHTO_01079 or RHTO_01344 or RHTO_01346 or RHTO_02350 or RHTO_07341 or RHTO_07825 or RHTO_07915
   Note: Included by getModelFromHomology

318. phenylalanine transport (r_2004)
   L-phenylalanine [cytoplasm] => L-phenylalanine [mitochondrion]
   Note: Modeling reaction required for intercellular transport, gene unknown

319. L-proline transport (r_1216)
   H+ [extracellular] + L-proline [extracellular] <=> H+ [cytoplasm] + L-proline [cytoplasm]
   Genes: RHTO_00393 or RHTO_00398 or RHTO_01079 or RHTO_01344 or RHTO_01346 or RHTO_02350 or RHTO_03793 or RHTO_07341 or RHTO_07825 or RHTO_07915
   Note: Included by getModelFromHomology

320. L-proline transport (r_1905)
   L-proline [cytoplasm] <=> L-proline [mitochondrion]
   Note: Modeling reaction required for intercellular transport, gene unknown

321. L-serine transport (r_1217)
   H+ [extracellular] + L-serine [extracellular] <=> H+ [cytoplasm] + L-serine [cytoplasm]
   Genes: RHTO_00393 or RHTO_00398 or RHTO_01079 or RHTO_01344 or RHTO_01346 or RHTO_02350 or RHTO_06394 or RHTO_07341 or RHTO_07825 or RHTO_07915
   Note: Included by getModelFromHomology

322. serine O-acetyltransferase (r_0992)
   acetyl-CoA + L-serine => CoA + O-acetyl-L-serine  (cytoplasm)
   Genes: (RHTO_01443 and RHTO_06233 and RHTO_07223) or (RHTO_01443 and RHTO_06233)
   Note: Included by getModelFromHomology

323. L-serine transport (r_1907)
   L-serine [cytoplasm] <=> L-serine [endoplasmic reticulum]
   Note: Modeling reaction required for intercellular transport, gene unknown

324. serine transport (r_2045)
   L-serine [cytoplasm] <=> L-serine [mitochondrion]
   Note: Modeling reaction required for intercellular transport, gene unknown

325. L-serine transport, cytoplasm-ER membrane (r_3545)
   L-serine [cytoplasm] <=> L-serine [endoplasmic reticulum membrane]
   Note: Modeling reaction required for intercellular transport, gene unknown

326. PS synthase (1-18:2, 2-18:1), ER membrane (t_0344)
   CDP-diacylglycerol (1-18:2, 2-18:1) + L-serine => phosphatidyl-L-serine (1-18:2, 2-18:1) + H+ + CMP  (endoplasmic reticulum membrane)
   Genes: RHTO_00574

327. phosphatidyl-L-serine (1-18:2, 2-18:1) transport, ER membrane-mitochondrial membrane (t_1226)
   phosphatidyl-L-serine (1-18:2, 2-18:1) [endoplasmic reticulum membrane] <=> phosphatidyl-L-serine (1-18:2, 2-18:1) [mitochondrial membrane]

328. PS decarboxylase (1-18:2, 2-18:1), mitochondrial membrane (t_0362)
   phosphatidyl-L-serine (1-18:2, 2-18:1) + H+ => phosphatidylethanolamine (1-18:2, 2-18:1) + CO2  (mitochondrial membrane)
   Genes: RHTO_07994

329. phosphatidylethanolamine (1-18:2, 2-18:1) transport, mitochondrial membrane-ER membrane (t_1235)
   phosphatidylethanolamine (1-18:2, 2-18:1) [mitochondrial membrane] <=> phosphatidylethanolamine (1-18:2, 2-18:1) [endoplasmic reticulum membrane]

330. PE methyltransferase (1-18:2, 2-18:1), ER membrane (t_0389)
   phosphatidylethanolamine (1-18:2, 2-18:1) + S-adenosyl-L-methionine => phosphatidyl-N-methylethanolamine (1-18:2, 2-18:1) + H+ + S-adenosyl-L-homocysteine  (endoplasmic reticulum membrane)
   Genes: RHTO_03783

331. phosphatidyl-N-methylethanolamine methyltransferase (1-18:2, 2-18:1), ER membrane (t_0398)
   phosphatidyl-N-methylethanolamine (1-18:2, 2-18:1) + S-adenosyl-L-methionine => phosphatidyl-N,N-dimethylethanolamine (1-18:2, 2-18:1) + H+ + S-adenosyl-L-homocysteine  (endoplasmic reticulum membrane)
   Genes: RHTO_03783

332. phosphatidyl-N,N-dimethylethanolamine methyltransferase (1-18:2, 2-18:1), ER membrane (t_0407)
   phosphatidyl-N,N-dimethylethanolamine (1-18:2, 2-18:1) + S-adenosyl-L-methionine => phosphatidylcholine (1-18:2, 2-18:1) + H+ + S-adenosyl-L-homocysteine  (endoplasmic reticulum membrane)
   Genes: RHTO_03783

333. PC (1-18:2, 2-18:1) diacylglycerol (1-18:2, 2-18:2) acyltransferase, ER membrane (t_0768)
   diglyceride (1-18:2, 2-18:2) + phosphatidylcholine (1-18:2, 2-18:1) <=> triglyceride (1-18:2, 2-18:2, 3-18:2) + 1-acylglycerophosphocholine (18:1)  (endoplasmic reticulum membrane)
   Genes: RHTO_01945

334. PE (1-18:2, 2-18:1) diacylglycerol (1-18:2, 2-18:2) acyltransferase, ER membrane (t_0721)
   diglyceride (1-18:2, 2-18:2) + phosphatidylethanolamine (1-18:2, 2-18:1) <=> triglyceride (1-18:2, 2-18:2, 3-18:2) + 1-acylglycerophosphoethanolamine (18:1)  (endoplasmic reticulum membrane)
   Genes: RHTO_01945

335. PE (1-18:2, 2-18:2) diacylglycerol (1-18:2, 2-18:2) acyltransferase, ER membrane (t_0737)
   diglyceride (1-18:2, 2-18:2) + phosphatidylethanolamine (1-18:2, 2-18:2) <=> triglyceride (1-18:2, 2-18:2, 3-18:2) + 1-acylglycerophosphoethanolamine (18:2)  (endoplasmic reticulum membrane)
   Genes: RHTO_01945

336. PC (1-18:2, 2-18:2) diacylglycerol (1-18:2, 2-18:2) acyltransferase, ER membrane (t_0784)
   diglyceride (1-18:2, 2-18:2) + phosphatidylcholine (1-18:2, 2-18:2) <=> triglyceride (1-18:2, 2-18:2, 3-18:2) + 1-acylglycerophosphocholine (18:2)  (endoplasmic reticulum membrane)
   Genes: RHTO_01945

337. TAG (1-18:2, 2-18:2, 3-18:2) transport, ER membrane-lipid particle (t_1180)
   triglyceride (1-18:2, 2-18:2, 3-18:2) [endoplasmic reticulum membrane] <=> triglyceride (1-18:2, 2-18:2, 3-18:2) [lipid particle]

338. TAG lipase (1-18:2, 2-18:2, 3-18:2), lipid particle (t_1033)
   triglyceride (1-18:2, 2-18:2, 3-18:2) + H2O => linoleate + diglyceride (1-18:2, 2-18:2) + H+  (lipid particle)
   Genes: RHTO_00361

339. fatty-acid--CoA ligase (octadecadienoate), lipid particle (t_0034)
   linoleate + CoA + ATP => linoleoyl-CoA + diphosphate + AMP  (lipid particle)
   Genes: RHTO_00058 or RHTO_04350
   Note: Included by getModelFromHomology

340. glycerol-3-phosphate acyltransferase (18:2), lipid particle (t_0186)
   linoleoyl-CoA + glycerol 3-phosphate => 1-acyl-sn-glycerol 3-phosphate (18:2) + CoA  (lipid particle)
   Genes: RHTO_04314